EC 2.4.1.230: kojibiose phosphorylase

Reaction catalysed:
- kojibiose + phosphate = beta-D-glucose 1-phosphate + D-glucose
Comments:
- The enzyme from Thermoanaerobacter brockii can act with alpha-1,2-oligoglucans, such as selaginose, as substrate, but more slowly.
- The enzyme is inactive when dissaccharides with linkages other than alpha-1,2 linkages, such as sophorose, trehalose, neotrehalose, nigerose, laminaribiose, maltose, cellobiose, isomaltose, gentiobiose, sucrose and lactose, are used as substrates.
Class: Transferases (EC 2.-.-.-) > Glycosyltransferases (EC 2.4.-.-) > Hexosyltransferases (EC 2.4.1.-)
Rhea reactions: kojibiose + phosphate = beta-D-glucose 1-phosphate + D-glucose (RHEA:11176)

Swiss-Prot proteins (4 in 4 organisms):
- Caldanaerobacter subterraneus subsp. tengcongensis (strain DSM 15242 / JCM 11007 / NBRC 100824 / MB4) (Thermoanaerobacter tengcongensis): kojP (Q8RBL8)
- Escherichia coli (strain K12): ycjT (P77154)
- Halothermothrix orenii (strain H 168 / OCM 544 / DSM 9562): Hore_00420 (B8D049)
- Thermoanaerobacter brockii (Thermoanaerobium brockii): kojP (Q8L163)
